Possible Homo sapiens genes, matched automatically to the figure's text: SMAD4, CDH2, CCND1, CDH1

Caption: Proposed model by which hsa_circRNA_102610 promotes growth and transforming growth factor-β1-induced epithelial-mesenchymal transition of intestinal epithelial cells by sponging hsa-miR-130a-3p. This schematic was generated by Pathway Builder Tool 2.0. Hsa_circRNA_102610 promotes TGFβ1-induced epithelial-mesenchymal transition by sponging hsa-miR-130a-3p and blocking the inhibitory effect of hsa-miR-130a-3p on Mothers against decapentaplegic homolog 4. The expression of CyclinD1, Vimentin and N-Cadherin is promoted, while the expression of E-Cadherin is inhibited. SMAD4: Mothers against decapentaplegic homolog 4; TGF-β1: Transforming growth factor-β1.
Paper: Hsa_circRNA_102610 upregulation in Crohn’s disease promotes transforming growth factor-β1-induced epithelial-mesenchymal transition via sponging of hsa-miR-130a-3p. Juan Yin, et al. World J Gastroenterol. 2020 Jun 14;26(22):3034-3055. PMC7304108, F8
Pathway figure: Proposed model by which hsa_circRNA_102610 promotes growth and transforming growth factorB1-induced epithelial-mesenchymal transition of intestinal epithelial cells by sponging hsa-miR-130a-3p
